Left side:
- uroporphyrin I [uroporphyrin I(8−)] (inside): CHEBI:167480; formula C40H30N4O16, charge -8; SMILES O=C([O-])CCC1=C(CC(=O)[O-])c2cc3[nH]c(cc4nc(cc5[nH]c(cc1n2)c(CC(=O)[O-])c5CCC(=O)[O-])C(CC(=O)[O-])=C4CCC(=O)[O-])c(CC(=O)[O-])c3CCC(=O)[O-]
- ATP [ATP(4−)]: CHEBI:30616; formula C10H12N5O13P3, charge -4; SMILES Nc1ncnc2c1ncn2[C@@H]1O[C@H](COP(=O)([O-])OP(=O)([O-])OP(=O)([O-])[O-])[C@@H](O)[C@H]1O
- H2O [water]: CHEBI:15377; formula H2O, charge 0; SMILES O
Right side:
- uroporphyrin I [uroporphyrin I(8−)] (outside): CHEBI:167480; formula C40H30N4O16, charge -8; SMILES O=C([O-])CCC1=C(CC(=O)[O-])c2cc3[nH]c(cc4nc(cc5[nH]c(cc1n2)c(CC(=O)[O-])c5CCC(=O)[O-])C(CC(=O)[O-])=C4CCC(=O)[O-])c(CC(=O)[O-])c3CCC(=O)[O-]
- ADP [ADP(3−)]: CHEBI:456216; formula C10H12N5O10P2, charge -3; SMILES Nc1ncnc2c1ncn2[C@@H]1O[C@H](COP(=O)([O-])OP(=O)([O-])[O-])[C@@H](O)[C@H]1O
- phosphate [hydrogenphosphate]: CHEBI:43474; formula HO4P, charge -2; SMILES O=P([O-])([O-])O
- H(+) [hydron]: CHEBI:15378; formula H, charge 1; SMILES [H+]
Reaction SMILES (left to right): O=C([O-])CCC1=C2/C=C3\N=C(/C=C4\N/C(=C\C5=N/C(=C\C(=C1CC(=O)[O-])N2)C(CCC(=O)[O-])=C5CC(=O)[O-])C(CCC(=O)[O-])=C4CC(=O)[O-])C(CCC(=O)[O-])=C3CC(=O)[O-].NC1=NC=NC2=C1N=CN2[C@@H]1O[C@H](COP(=O)([O-])OP(=O)([O-])OP(=O)([O-])[O-])[C@@H](O)[C@H]1O.[H]O[H]>>O=C([O-])CCC1=C2/C=C3\N=C(/C=C4\N/C(=C\C5=N/C(=C\C(=C1CC(=O)[O-])N2)C(CCC(=O)[O-])=C5CC(=O)[O-])C(CCC(=O)[O-])=C4CC(=O)[O-])C(CCC(=O)[O-])=C3CC(=O)[O-].NC1=NC=NC2=C1N=CN2[C@@H]1O[C@H](COP(=O)([O-])OP(=O)([O-])[O-])[C@@H](O)[C@H]1O.O=P([O-])([O-])O.[H+]
Status: approved, transport across a membrane, chemically balanced.

Enzymes curated in Swiss-Prot (5 proteins, 5 organisms):
- Mus musculus (Mouse): Abcb6, ATP-binding cassette sub-family B member 6 (Q9DC29; physiological direction left-to-right; experimental; PMID:27507172)
- Homo sapiens (Human): ABCB6, ATP-binding cassette sub-family B member 6 (Q9NP58; physiological direction left-to-right; by similarity)
- Mesocricetus auratus (Golden hamster): ABCB6, ATP-binding cassette sub-family B member 6 (A0A125QXJ1; physiological direction left-to-right; by similarity)
- Rattus norvegicus (Rat): Abcb6, ATP-binding cassette sub-family B member 6 (O70595; physiological direction left-to-right; by similarity)
- Xenopus tropicalis (Western clawed frog) (Silurana tropicalis): abcb6, ATP-binding cassette sub-family B member 6 (Q08D64; physiological direction left-to-right; by similarity)

Literature: PMID:27507172

These participants make up RHEA:66772: uroporphyrin I(in) + ATP + H2O = uroporphyrin I(out) + ADP + phosphate + H(+)
